Proposed mechanisms for PDE inhibitor-induced cytoprotection against myocardial ischemia-reperfusion injury
Pivotal effects of phosphodiesterase inhibitors on myocyte contractility and viability in normal and ischemic hearts. Yuan James Rao, et al. Acta Pharmacol Sin. 2009 Jan;30(1):1-24. PMC4006539, F2

Proposed mechanisms for PDE inhibitor-induced cytoprotection against myocardial ischemia-reperfusion injury. PDE5 inhibitors increase cGMP content, which activates PKG. PKG can subsequently activate mitoKATP channel and prevent the loss of ionic gradients in the necrotic pathway of ischemia/reperfusion injury. PDE5 inhibitors simultaneously initiate a signaling cascade involving PKC and ERK, leading to phosphorylation/induction of nitric oxide synthases (NOS) and release of nitric oxide (NO). This pathway also leads to opening of mitoKATP channel. Alternatively, PDE3, and PDE4 inhibitors may increase the activity of PKA leading to phosphorylation of eNOS and p38 MAPK. p38 MAPK activation may potentially result in translocation of 27 kDa heat shock protein (Hsp27) to the Z-disc, an event that may to stabilize the cytoskeleton and contractile fibers.

Possible Homo sapiens genes, matched automatically to the figure's text: PDE4C, PRKACB, MAPK3, PDE4B, PRKCB, PDE4D, PRKACA, MAPK1, PRKACG, PDE3B, NT5C2, HSPB1, PRKAR2B, MAPK8, PRKCG, PRKCH, MAPK14, PDE3A, MAPK12, PDE4A, PRKAR2A, PRKCE, PRKCA, PRKCD, PRKG1, PRKAR1A, PRKAR1B, MAPK13, PRKD3, PRKCZ, MAPK11, MAPK9, MAPK10, PRKCI, PRKCQ
